MNXR181120: alcohol dehydrogenase [NAD(P)+]

Reaction: (1R,2S,4R)-neodihydrocarveol + NADP(+) = (R)-(+)-citronellal + NADPH
Not balanced or not checked.
Compounds:
- (1R,2S,4R)-neodihydrocarveol (MNXM4156; chebi:152), C10H18O, charge 0, SMILES C=C(C)[C@@H]1CC[C@@H](C)[C@@H](O)C1
- NADP(+) (MNXM5; chebi:58349), C21H25N7O17P3, charge -3, SMILES NC(=O)C1=CC=C[N+]([C@@H]2O[C@H](COP(=O)([O-])OP(=O)([O-])OC[C@H]3O[C@@H](N4C=NC5=C4N=CN=C5N)[C@H](OP(=O)([O-])[O-])[C@@H]3O)[C@@H](O)[C@H]2O)=C1
- (R)-(+)-citronellal (MNXM5387; chebi:299), C10H18O, charge 0, SMILES CC(C)=CCC[C@@H](C)CC=O
- NADPH (MNXM738702; chebi:57783), C21H26N7O17P3, charge -4, SMILES NC(=O)C1=CN([C@@H]2O[C@H](COP(=O)([O-])OP(=O)([O-])OC[C@H]3O[C@@H](N4C=NC5=C4N=CN=C5N)[C@H](OP(=O)([O-])[O-])[C@@H]3O)[C@@H](O)[C@H]2O)C=CC1
EC numbers: 1.1.1.71 (alcohol dehydrogenase [NAD(P)(+)])

The same reaction in each source database:
- ModelSEED rxn35784 (alcohol dehydrogenase [NAD(P)+]; ALCOHOL-DEHYDROGENASE-NADP+-RXN.c.metaexp.CPD-10030_CPD-12885_NADP_NADPH; alcohol dehydrogenase [NAD(P)]; alcohol:NAD(P)+ oxidoreductase; aldehyde reductase (NADPH/NADH); retinal reductase): NADP + H+ + (1R,2S,4R)-Neo-dihydrocarveol = NADPH + (R)-(+)-Citronellal
